Caption: Synthesis of stevioside by MEP pathway [29, 30]
Paper: Functional study and sequence variation of the SrUGT85C2 genes in Stevia rebaudiana. Yanan Liu, et al. BMC Plant Biol. 2026;26(NA). PMC13041484, F1
Pathway figure: Functional study and sequence variation of the SrUGT85C2 genes in Stevia rebaudiana
